Thermodynamics of the reactions of creatine kinase (EC 2.7.3.2), NIST TECRDB

ATP(aq) + creatine(aq) = ADP(aq) + phosphocreatine(aq)
  Eppenberger H.M.; Dawson D.M.; Kaplan N.O.; J. Biol. Chem.; 242 204 (1967). Method: spectrophotometry. Buffer: Tris (0.1 mol dm-3) + HCl.
  - K' 0.0054, T 310.15 K, pH 7, rating C
  - K' 0.084, T 310.15 K, pH 8, rating C
  - K' 0.041, T 310.15 K, pH 7.5, rating C
ATP(aq) + creatine(aq) = ADP(aq) + phosphocreatine(aq)
  67MOR/WHI Method: chromatography.
  - K' 0.407, T 303.15 K, pH 8, pMg 3, rating B
  - K' 0.079, T 303.15 K, pH 8, pMg 2.3, rating B
  - K' 0.043, T 303.15 K, pH 8, pMg 2.15, rating B
  - K' 0.043, T 303.15 K, pH 8, pMg 2, rating B
  - K' 0.4, T 303.15 K, pH 8, rating B
  - K' 0.196, T 303.15 K, pH 8, rating B
  - K' 0.096, T 303.15 K, pH 8, rating B
  - K' 0.083, T 303.15 K, pH 8, rating B
  - K' 0.071, T 303.15 K, pH 8, rating B
  - K' 0.05, T 303.15 K, pH 8, rating B
  - K' 0.271, T 303.15 K, pH 8, rating B
  - K' 0.059, T 303.15 K, pH 8, rating B
  - K' 0.053, T 303.15 K, pH 8, rating B
  - K' 0.136, T 303.15 K, pH 8, pMg 2.4, rating B
  - K' 0.186, T 303.15 K, pH 8, pMg 2.52, rating B
  - K' 0.284, T 303.15 K, pH 8, rating B
  - K' 0.06, T 303.15 K, pH 8, rating B
  - K' 0.054, T 303.15 K, pH 8, pMg 2.22, rating B
  - K' 0.039, T 303.15 K, pH 8, rating B
  - K' 0.043, T 303.15 K, pH 8, pMg 2.1, rating B
  - K' 0.379, T 303.15 K, pH 8, rating B
  - K' 0.105, T 303.15 K, pH 8, rating B
  - K' 0.154, T 303.15 K, pH 8, rating B
  - K' 0.091, T 303.15 K, pH 8, rating B
  - K' 0.3, T 303.15 K, pH 8, pMg 2.7, rating B
  - K' 0.209, T 303.15 K, pH 8, rating B
  - K' 0.043, T 303.15 K, pH 8, pMg 2.05, rating B
ATP(aq) + creatine(aq) = ADP(aq) + phosphocreatine(aq)
  Teague W.E. Jr.; Dobson G.P.; J. Biol. Chem.; 267 14084 (1992). Method: spectrophotometry and fluorimetry. Buffer: potassium phosphate (0.05 mol dm-3).
  - K' 0.00565, T 298.15 K, pH 6.97, pMg 3.18, I 0.25 M, rating A
  - K' 0.0069, T 298.15 K, pH 6.98, pMg 3.28, I 0.25 M, rating A
  - K' 0.00629, T 298.15 K, pH 6.98, pMg 3.29, I 0.25 M, rating A
  - K' 0.00518, T 298.15 K, pH 6.96, pMg 3.2, I 0.25 M, rating A
  - K' 0.005, T 298.15 K, pH 7.01, pMg 3.26, I 0.25 M, rating A
  - K' 0.00699, T 311.15 K, pH 6.93, pMg 3.21, I 0.25 M, rating A
  - K' 0.0073, T 311.15 K, pH 6.93, pMg 3.21, I 0.25 M, rating A
  - K' 0.00704, T 311.15 K, pH 6.94, pMg 3.34, I 0.25 M, rating A
  - K' 0.00685, T 311.15 K, pH 6.94, pMg 3.34, I 0.25 M, rating A
  - K' 0.00592, T 311.15 K, pH 6.93, pMg 3.24, I 0.25 M, rating A
  - K' 0.00444, T 278.15 K, pH 7.03, pMg 3.1, I 0.25 M, rating A
  - K' 0.00439, T 278.15 K, pH 7.03, pMg 3.1, I 0.25 M, rating A
  - K' 0.00444, T 278.15 K, pH 7.03, pMg 3.2, I 0.25 M, rating A
  - K' 0.00481, T 278.15 K, pH 7.03, pMg 3.21, I 0.25 M, rating A
  - K' 0.00388, T 278.15 K, pH 7.02, pMg 3.13, I 0.25 M, rating A
  - K' 0.00389, T 278.15 K, pH 7.07, pMg 3.16, I 0.25 M, rating A
  - K' 0.005, T 288.15 K, pH 7, pMg 3.13, I 0.25 M, rating A
  - K' 0.00535, T 288.15 K, pH 7, pMg 3.13, I 0.25 M, rating A
  - K' 0.0049, T 288.15 K, pH 7, pMg 3.25, I 0.25 M, rating A
  - K' 0.00552, T 288.15 K, pH 7, pMg 3.24, I 0.25 M, rating A
  - K' 0.00465, T 288.15 K, pH 6.99, pMg 3.15, I 0.25 M, rating A
  - K' 0.0045, T 288.15 K, pH 7.04, pMg 3.2, I 0.25 M, rating A
  - K' 0.00602, T 298.15 K, pH 6.97, pMg 3.16, I 0.25 M, rating A
  - K' 0.00629, T 311.15 K, pH 6.98, pMg 3.29, I 0.25 M, rating A
  - K' 0.00467, T 288.15 K, pH 7.04, pMg 3.2, I 0.25 M, rating A
  - K' 0.00535, T 298.15 K, pH 7.01, pMg 3.25, I 0.25 M, rating A
  - K' 0.00613, T 311.15 K, pH 6.93, pMg 3.24, I 0.25 M, rating A
  - K' 0.00637, T 311.15 K, pH 6.98, pMg 3.29, I 0.25 M, rating A
  - K' 0.00376, T 278.15 K, pH 7.02, pMg 3.12, I 0.25 M, rating A
  - K' 0.00467, T 288.15 K, pH 6.99, pMg 3.16, I 0.25 M, rating A
  - K' 0.0051, T 298.15 K, pH 6.96, pMg 3.2, I 0.25 M, rating A
  - K' 0.00382, T 278.15 K, pH 7.07, pMg 3.16, I 0.25 M, rating A
ATP(aq) + creatine(aq) = ADP(aq) + phosphocreatine(aq)
  Soreni E.T.; Degtyar R.G.; Ukr. Biokhim. Zh.; 20 234 (1948). Method: chemical analysis and spectrophotometry. Buffer: glycocol.
  - K' 7.94, T 310.15 K, pH 9.1, rating B
  - K' 0.1, T 310.15 K, pH 9.1, rating B
  - K' 0.13, T 310.15 K, pH 9.1, pMg 1.38, rating B
  - K' 0.13, T 310.15 K, pH 9.1, rating B
  - K' 0.45, T 310.15 K, pH 9.1, rating B
  - K' 0.15, T 310.15 K, pH 9.1, pMg 2.28, rating B
  - K' 0.12, T 310.15 K, pH 9.1, pMg 1.98, rating B
  - K' 0.29, T 310.15 K, pH 9.1, pMg 2.28, rating B
  - K' 0.15, T 310.15 K, pH 9.1, rating B
  - K' 0.26, T 310.15 K, pH 8.72, rating B
  - K' 0.23, T 310.15 K, pH 9.1, rating B
  - K' 0.17, T 310.15 K, pH 9.1, rating B
  - K' 0.24, T 310.15 K, pH 9.1, pMg 1.43, rating B
  - K' 0.15, T 310.15 K, pH 5.98, rating B
  - K' 0.1, T 310.15 K, pH 9.1, pMg 1.98, rating B
  - K' 0.0926, T 310.15 K, pH 9.1, pMg 1.13, rating B
  - K' 0.37, T 310.15 K, pH 6.02, rating B
ATP(aq) + creatine(aq) = ADP(aq) + phosphocreatine(aq)
  Askonas B.A.; Thesis Cambridge University (1952). Buffer: borate barbital acetate glycine and ethanolamine.
  - K' 0.04, T 311.15 K, pH 8.5, rating C
  - K' 0.2, T 311.15 K, pH 8.5, rating C
ATP(aq) + creatine(aq) = ADP(aq) + phosphocreatine(aq)
  00LIA/HUA Method: calorimetry.
  - T 298.15 K, pH 9, rating A
  - K' 0.335, T 298.15 K, pH 9, rating A
ATP(aq) + creatine(aq) = ADP(aq) + phosphocreatine(aq)
  Lerman C.L.; Cohn M.; J. Biol. Chem.; 255 8756 (1980). Method: NMR. Buffer: Hepes (0.2 mol dm-3).
  - K' 0.053, T 303.15 K, pH 8, rating B
ATP(aq) + creatine(aq) = ADP(aq) + phosphocreatine(aq)
  Lawson J.W.R.; Veech R.L.; J. Biol. Chem.; 254 6528 (1979). Method: enzymatic assay; spectrophotometry. Buffer: phosphate and Tris.
  - K' 0.0305, T 310.15 K, pH 7.04, pMg 6.05, rating A
  - K' 0.0322, T 310.15 K, pH 7.04, pMg 6.29, rating A
  - K' 0.0288, T 310.15 K, pH 7.01, pMg 6.19, rating A
  - K' 0.0322, T 310.15 K, pH 6.99, pMg 5.72, rating A
  - K' 0.0305, T 310.15 K, pH 7.01, pMg 5.82, rating A
  - K' 0.0311, T 310.15 K, pH 7.02, pMg 5.72, rating A
  - K' 0.00787, T 310.15 K, pH 7.07, pMg 3.09, rating A
  - K' 0.00781, T 310.15 K, pH 7.1, pMg 3.06, rating A
  - K' 0.00769, T 310.15 K, pH 7.08, pMg 3.08, rating A
  - K' 0.00847, T 310.15 K, pH 7.11, pMg 3.07, rating A
  - K' 0.00781, T 310.15 K, pH 7.12, pMg 3.06, rating A
  - K' 0.00649, T 310.15 K, pH 7.16, pMg 2.46, rating A
  - K' 0.00617, T 310.15 K, pH 7.16, pMg 2.48, rating A
  - K' 0.00758, T 310.15 K, pH 7.34, pMg 1.93, rating A
  - K' 0.0182, T 310.15 K, pH 7, pMg 4.14, rating A
  - K' 0.00676, T 310.15 K, pH 7.33, pMg 1.92, rating A
  - K' 0.0347, T 310.15 K, pH 7.14, pMg 4.33, rating A
  - K' 0.00714, T 310.15 K, pH 7.37, pMg 1.92, rating A
  - K' 0.0362, T 310.15 K, pH 7.07, pMg 2.25, rating A
  - K' 0.0346, T 310.15 K, pH 7.12, pMg 5.47, rating A
  - K' 0.00813, T 310.15 K, pH 7.12, pMg 3.08, rating A
  - K' 0.0061, T 310.15 K, pH 7.38, pMg 1.93, rating A
  - K' 0.018, T 310.15 K, pH 7.01, pMg 4.15, rating A
  - K' 0.00602, T 310.15 K, pH 7.09, pMg 2.47, rating A
  - K' 0.0061, T 310.15 K, pH 7.12, pMg 2.47, rating A
  - K' 0.00578, T 310.15 K, pH 7.11, pMg 2.47, rating A
  - K' 0.0297, T 310.15 K, pH 6.99, pMg 5.74, rating A
  - K' 0.0351, T 310.15 K, pH 7.11, pMg 5.46, rating A
  - K' 0.00649, T 310.15 K, pH 7.19, pMg 2.47, rating A
  - K' 0.0254, T 310.15 K, pH 7, pMg 5.26, rating A
  - K' 0.00649, T 310.15 K, pH 7.33, pMg 1.92, rating A
  - K' 0.0358, T 310.15 K, pH 7.11, pMg 5.46, rating A
  - K' 0.00667, T 310.15 K, pH 7.14, pMg 2.45, rating A
  - K' 0.026, T 310.15 K, pH 7, pMg 5.25, rating A
  - K' 0.0338, T 310.15 K, pH 7.15, pMg 4.34, rating A
  - K' 0.00769, T 310.15 K, pH 7.1, pMg 3.06, rating A
  - K' 0.0172, T 310.15 K, pH 7.01, pMg 4.14, rating A
  - K' 0.00606, T 310.15 K, pH 7.11, pMg 2.45, rating A
  - K' 0.0339, T 310.15 K, pH 7.14, pMg 4.32, rating A
  - K' 0.0217, T 310.15 K, pH 7.01, pMg 5.27, rating A
  - K' 0.00752, T 310.15 K, pH 7.39, pMg 1.93, rating A
  - K' 0.00641, T 310.15 K, pH 7.32, pMg 1.92, rating A
  - K' 0.00806, T 310.15 K, pH 7.09, pMg 3.05, rating A
  - K' 0.0069, T 310.15 K, pH 7.35, pMg 1.92, rating A
ATP(aq) + creatine(aq) = ADP(aq) + phosphocreatine(aq)
  Lehman H.; Biochem. Z.; 286 336 (1936). Method: chemical analysis. Buffer: carbonate + bicarbonate.
  - K' 0.13, T 293.15 K, pH 7.7, rating C
  - K' 0.48, T 293.15 K, pH 8.8, rating C
ATP(aq) + creatine(aq) = ADP(aq) + phosphocreatine(aq)
  LoPresti P.; Cohn M.; Biochim. Biophys. Acta; 998 317 (1989). Method: NMR. Buffer: potassium acetate (0.140 mol dm-3) + KHCO3 (0.006 mol dm-3) + (KH2PO4 + Na2HPO4) (0.001 mol dm-3).
  - K' 0.00581, T 309.15 K, pH 7, rating C
ATP(aq) + creatine(aq) = ADP(aq) + phosphocreatine(aq)
  Morrison J.F.; James E.; Biochem. J.; 97 37 (1965). Method: spectrophotometry. Buffer: N-ethylmorpholine + HCl.
  - K' 0.036, T 303.15 K, pH 8, rating C
ATP(aq) + creatine(aq) = ADP(aq) + phosphocreatine(aq)
  Kim I.-H.; Lee H.-J.; Korean Biochem. J.; 19 47 (1986). Buffer: Hepes (0.020 mol dm-3).
  - K' 0.011, T 303.15 K, pH 7.4, rating C
ATP(aq) + creatine(aq) = ADP(aq) + phosphocreatine(aq)
  Banga I.; Stud. Inst. Med. Chem. Univ. Szeged; 3 59 (1943). Method: chemical analysis. Buffer: borate and barbital acetate.
  - K' 0.0023, T 311.15 K, pH 7.5, rating C
  - K' 0.0925, T 311.15 K, pH 8.2, rating C
  - K' 0.191, T 311.15 K, pH 8.5, rating C
  - K' 0.138, T 311.15 K, pH 9.5, rating C
  - K' 0.365, T 311.15 K, pH 9.05, rating C
  - K' 0.0061, T 311.15 K, pH 9.7, rating C
  - K' 0.0049, T 311.15 K, pH 7.6, rating C
  - K' 0.0239, T 311.15 K, pH 7.8, rating C
  - K' 0.039, T 311.15 K, pH 8.55, rating C
ATP(aq) + creatine(aq) = ADP(aq) + phosphocreatine(aq)
  Rao B.D.N.; Cohn M.; J. Biol. Chem.; 256 1716 (1981). Method: NMR. Buffer: potassium Hepes (0.15 mol dm-3).
  - K' 0.08, T 277.15 K, pH 7.8, rating B
ATP(aq) + creatine(aq) = ADP(aq) + phosphocreatine(aq)
  54NOD/KUB Method: spectrophotometry.
  - K' 0.3, T 293.15 K, pH 9.02, pMg 1.7, rating A
  - K' 0.35, T 293.15 K, pH 9.02, pMg 2.22, rating A
  - K' 0.01, T 303.15 K, pH 7.4, pMg 2, rating A
  - K' 0.01, T 303.15 K, pH 7.4, pMg 2.22, rating A
  - K' 0.037, T 303.15 K, pH 8, pMg 1.7, rating A
  - K' 0.038, T 303.15 K, pH 8, pMg 2, rating A
  - K' 0.078, T 303.15 K, pH 8, pMg 2.7, rating A
  - K' 0.22, T 303.15 K, pH 8.9, pMg 1.7, rating A
  - K' 0.78, T 303.15 K, pH 8.9, pMg 3, rating A
  - K' 1.3, T 303.15 K, pH 9.8, pMg 1.7, rating A
  - K' 2.7, T 303.15 K, pH 9.8, pMg 2.7, rating A
  - K' 0.12, T 303.15 K, pH 8.6, rating A
  - K' 0.17, T 303.15 K, pH 8.77, rating A
  - K' 0.18, T 303.15 K, pH 8.78, rating A
  - K' 0.88, T 303.15 K, pH 8.87, rating A
  - K' 0.52, T 311.15 K, pH 8.82, pMg 2.7, rating A
  - K' 0.0096, T 303.15 K, pH 7.4, pMg 1.7, rating A
  - K' 0.19, T 311.15 K, pH 8.82, pMg 2, rating A
  - K' 0.032, T 303.15 K, pH 7.4, pMg 2.7, rating A
  - K' 0.29, T 303.15 K, pH 8.82, rating A
  - K' 1.4, T 303.15 K, pH 9.8, pMg 2, rating A
  - K' 0.18, T 311.15 K, pH 8.82, pMg 1.7, rating A
  - K' 0.61, T 303.15 K, pH 8.9, pMg 2.7, rating A
  - K' 0.044, T 303.15 K, pH 8, pMg 2.22, rating A
  - K' 0.22, T 311.15 K, pH 8.82, pMg 2.22, rating A
  - K' 0.78, T 293.15 K, pH 9.02, pMg 2.7, rating A
  - K' 1.7, T 303.15 K, pH 9.8, pMg 2.22, rating A
  - K' 0.24, T 303.15 K, pH 8.9, pMg 2, rating A
  - K' 0.31, T 293.15 K, pH 9.02, pMg 2, rating A
  - K' 0.29, T 303.15 K, pH 8.9, pMg 2.22, rating A
ATP(aq) + creatine(aq) = ADP(aq) + phosphocreatine(aq)
  Chetverikova E.P.; Alievskaya L.L.; Krinskaya A.V.; Biokhimiya (Moscow); 36 717 (1971). Method: chemical analysis. Buffer: Tris (0.025 mol dm-3) + HCl.
  - K' 0.012, T 303.15 K, pH 7, rating C
  - K' 0.003, T 303.15 K, pH 7, rating C
  - K' 0.002, T 303.15 K, pH 7, rating C
  - K' 0.004, T 303.15 K, pH 7, rating C
  - K' 0.0025, T 303.15 K, pH 7, rating C
  - K' 0.015, T 303.15 K, pH 7, pMg 3.52, rating C
  - K' 0.004, T 303.15 K, pH 7, pMg 2.52, rating C
  - K' 0.005, T 303.15 K, pH 7, rating C
  - K' 0.01, T 303.15 K, pH 7, pMg 3, rating C
  - K' 0.003, T 303.15 K, pH 7, pMg 2, rating C
  - K' 0.009, T 303.15 K, pH 7, rating C
  - K' 0.025, T 303.15 K, pH 7, pMg 4, rating C
ATP(aq) + creatine(aq) = ADP(aq) + phosphocreatine(aq)
  Eldar H.; Degani H.; Magn. Reson. Med.; 11 121 (1989). Method: NMR. Buffer: Hepes (0.050 mol dm-3).
  - K' 0.0406, T 295.15 K, pH 8.2, rating B
  - K' 0.033, T 286.65 K, pH 8.2, rating B
  - K' 0.0417, T 303.15 K, pH 8.2, rating B
  - K' 0.0453, T 308.15 K, pH 8.2, rating B